# Glycerol-3-phosphate dehydrogenase [NAD+], cytoplasmic (gene GPD1, UniProt Q5EA88, BMDBP00931) (part 45 of 47)

Organism: Bos taurus

## Pathways
De Novo Triacylglycerol Biosynthesis TG(i-20:0/i-12:0/i-17:0) (SMP0111198); De Novo Triacylglycerol Biosynthesis TG(i-20:0/i-12:0/i-18:0) (SMP0111199); De Novo Triacylglycerol Biosynthesis TG(i-20:0/i-12:0/i-19:0) (SMP0111200); De Novo Triacylglycerol Biosynthesis TG(i-20:0/i-12:0/i-21:0) (SMP0111201); De Novo Triacylglycerol Biosynthesis TG(i-20:0/i-12:0/i-22:0) (SMP0111202); De Novo Triacylglycerol Biosynthesis TG(i-20:0/i-12:0/i-24:0) (SMP0111203); De Novo Triacylglycerol Biosynthesis TG(i-20:0/i-13:0/i-13:0) (SMP0111204); De Novo Triacylglycerol Biosynthesis TG(i-20:0/i-13:0/i-14:0) (SMP0111205); De Novo Triacylglycerol Biosynthesis TG(i-20:0/i-13:0/i-15:0) (SMP0111206); De Novo Triacylglycerol Biosynthesis TG(i-20:0/i-13:0/i-16:0) (SMP0111207); De Novo Triacylglycerol Biosynthesis TG(i-20:0/i-13:0/i-17:0) (SMP0111208); De Novo Triacylglycerol Biosynthesis TG(i-20:0/i-13:0/i-18:0) (SMP0111209); De Novo Triacylglycerol Biosynthesis TG(i-20:0/i-13:0/i-19:0) (SMP0111210); De Novo Triacylglycerol Biosynthesis TG(i-20:0/i-13:0/i-21:0) (SMP0111211); De Novo Triacylglycerol Biosynthesis TG(i-20:0/i-13:0/i-22:0) (SMP0111212); De Novo Triacylglycerol Biosynthesis TG(i-20:0/i-13:0/i-24:0) (SMP0111213); De Novo Triacylglycerol Biosynthesis TG(i-20:0/i-14:0/i-14:0) (SMP0111214); De Novo Triacylglycerol Biosynthesis TG(i-20:0/i-14:0/i-15:0) (SMP0111215); De Novo Triacylglycerol Biosynthesis TG(i-20:0/i-14:0/i-16:0) (SMP0111216); De Novo Triacylglycerol Biosynthesis TG(i-20:0/i-14:0/i-17:0) (SMP0111217); De Novo Triacylglycerol Biosynthesis TG(i-20:0/i-14:0/i-18:0) (SMP0111218); De Novo Triacylglycerol Biosynthesis TG(i-20:0/i-14:0/i-19:0) (SMP0111219); De Novo Triacylglycerol Biosynthesis TG(i-20:0/i-14:0/i-21:0) (SMP0111220); De Novo Triacylglycerol Biosynthesis TG(i-20:0/i-14:0/i-22:0) (SMP0111221); De Novo Triacylglycerol Biosynthesis TG(i-20:0/i-14:0/i-24:0) (SMP0111222); De Novo Triacylglycerol Biosynthesis TG(i-20:0/i-15:0/i-15:0) (SMP0111223); De Novo Triacylglycerol Biosynthesis TG(i-20:0/i-15:0/i-16:0) (SMP0111224); De Novo Triacylglycerol Biosynthesis TG(i-20:0/i-15:0/i-17:0) (SMP0111225); De Novo Triacylglycerol Biosynthesis TG(i-20:0/i-15:0/i-18:0) (SMP0111226); De Novo Triacylglycerol Biosynthesis TG(i-20:0/i-15:0/i-19:0) (SMP0111227); De Novo Triacylglycerol Biosynthesis TG(i-20:0/i-15:0/i-21:0) (SMP0111228); De Novo Triacylglycerol Biosynthesis TG(i-20:0/i-15:0/i-22:0) (SMP0111229); De Novo Triacylglycerol Biosynthesis TG(i-20:0/i-15:0/i-24:0) (SMP0111230); De Novo Triacylglycerol Biosynthesis TG(i-20:0/i-16:0/i-16:0) (SMP0111231); De Novo Triacylglycerol Biosynthesis TG(i-20:0/i-16:0/i-17:0) (SMP0111232); De Novo Triacylglycerol Biosynthesis TG(i-20:0/i-16:0/i-18:0) (SMP0111233); De Novo Triacylglycerol Biosynthesis TG(i-20:0/i-16:0/i-19:0) (SMP0111234); De Novo Triacylglycerol Biosynthesis TG(i-20:0/i-16:0/i-21:0) (SMP0111235); De Novo Triacylglycerol Biosynthesis TG(i-20:0/i-16:0/i-22:0) (SMP0111236); De Novo Triacylglycerol Biosynthesis TG(i-20:0/i-16:0/i-24:0) (SMP0111237); De Novo Triacylglycerol Biosynthesis TG(i-20:0/i-17:0/i-17:0) (SMP0111238); De Novo Triacylglycerol Biosynthesis TG(i-20:0/i-17:0/i-18:0) (SMP0111239); De Novo Triacylglycerol Biosynthesis TG(i-20:0/i-17:0/i-19:0) (SMP0111240); De Novo Triacylglycerol Biosynthesis TG(i-20:0/i-17:0/i-21:0) (SMP0111241); De Novo Triacylglycerol Biosynthesis TG(i-20:0/i-17:0/i-22:0) (SMP0111242); De Novo Triacylglycerol Biosynthesis TG(i-20:0/i-17:0/i-24:0) (SMP0111243); De Novo Triacylglycerol Biosynthesis TG(i-20:0/i-18:0/i-18:0) (SMP0111244); De Novo Triacylglycerol Biosynthesis TG(i-20:0/i-18:0/i-19:0) (SMP0111245); De Novo Triacylglycerol Biosynthesis TG(i-20:0/i-18:0/i-21:0) (SMP0111246); De Novo Triacylglycerol Biosynthesis TG(i-20:0/i-18:0/i-22:0) (SMP0111247); De Novo Triacylglycerol Biosynthesis TG(i-20:0/i-18:0/i-24:0) (SMP0111248); De Novo Triacylglycerol Biosynthesis TG(i-20:0/i-20:0/12:0) (SMP0111249); De Novo Triacylglycerol Biosynthesis TG(i-20:0/i-20:0/13:0) (SMP0111250); De Novo Triacylglycerol Biosynthesis TG(i-20:0/i-20:0/14:0) (SMP0111251); De Novo Triacylglycerol Biosynthesis TG(i-20:0/i-20:0/15:0) (SMP0111252); De Novo Triacylglycerol Biosynthesis TG(i-20:0/i-20:0/16:0) (SMP0111253); De Novo Triacylglycerol Biosynthesis TG(i-20:0/i-20:0/17:0) (SMP0111254); De Novo Triacylglycerol Biosynthesis TG(i-20:0/i-20:0/18:0) (SMP0111255); De Novo Triacylglycerol Biosynthesis TG(i-20:0/i-20:0/a-13:0) (SMP0111256); De Novo Triacylglycerol Biosynthesis TG(i-20:0/i-20:0/a-15:0) (SMP0111257); De Novo Triacylglycerol Biosynthesis TG(i-20:0/i-20:0/a-17:0) (SMP0111258); De Novo Triacylglycerol Biosynthesis TG(i-20:0/i-20:0/i-12:0) (SMP0111259); De Novo Triacylglycerol Biosynthesis TG(i-20:0/i-20:0/i-13:0) (SMP0111260); De Novo Triacylglycerol Biosynthesis TG(i-20:0/i-20:0/i-14:0) (SMP0111261); De Novo Triacylglycerol Biosynthesis TG(i-20:0/i-20:0/i-15:0) (SMP0111262); De Novo Triacylglycerol Biosynthesis TG(i-20:0/i-20:0/i-16:0) (SMP0111263); De Novo Triacylglycerol Biosynthesis TG(i-20:0/i-20:0/i-17:0) (SMP0111264); De Novo Triacylglycerol Biosynthesis TG(i-20:0/i-20:0/i-18:0) (SMP0111265); De Novo Triacylglycerol Biosynthesis TG(i-20:0/i-20:0/i-20:0) (SMP0111266); De Novo Triacylglycerol Biosynthesis TG(i-20:0/i-20:0/i-21:0) (SMP0111267); De Novo Triacylglycerol Biosynthesis TG(i-20:0/i-20:0/i-22:0) (SMP0111268); De Novo Triacylglycerol Biosynthesis TG(i-20:0/i-20:0/i-24:0) (SMP0111269); De Novo Triacylglycerol Biosynthesis TG(i-20:0/i-21:0/i-21:0) (SMP0111270); De Novo Triacylglycerol Biosynthesis TG(i-20:0/i-21:0/i-22:0) (SMP0111271); De Novo Triacylglycerol Biosynthesis TG(i-20:0/i-21:0/i-24:0) (SMP0111272); De Novo Triacylglycerol Biosynthesis TG(i-20:0/i-22:0/i-22:0) (SMP0111273); De Novo Triacylglycerol Biosynthesis TG(i-20:0/i-22:0/i-24:0) (SMP0111274); De Novo Triacylglycerol Biosynthesis TG(i-20:0/i-24:0/i-24:0) (SMP0111275); De Novo Triacylglycerol Biosynthesis TG(i-21:0/12:0/12:0) (SMP0111276); De Novo Triacylglycerol Biosynthesis TG(i-21:0/12:0/13:0) (SMP0111277); De Novo Triacylglycerol Biosynthesis TG(i-21:0/12:0/14:0) (SMP0111278); De Novo Triacylglycerol Biosynthesis TG(i-21:0/12:0/15:0) (SMP0111279); De Novo Triacylglycerol Biosynthesis TG(i-21:0/12:0/16:0) (SMP0111280); De Novo Triacylglycerol Biosynthesis TG(i-21:0/12:0/17:0) (SMP0111281); De Novo Triacylglycerol Biosynthesis TG(i-21:0/12:0/18:0) (SMP0111282); De Novo Triacylglycerol Biosynthesis TG(i-21:0/12:0/a-13:0) (SMP0111283); De Novo Triacylglycerol Biosynthesis TG(i-21:0/12:0/a-15:0) (SMP0111284); De Novo Triacylglycerol Biosynthesis TG(i-21:0/12:0/a-17:0) (SMP0111285); De Novo Triacylglycerol Biosynthesis TG(i-21:0/12:0/i-12:0) (SMP0111286); De Novo Triacylglycerol Biosynthesis TG(i-21:0/12:0/i-13:0) (SMP0111287); De Novo Triacylglycerol Biosynthesis TG(i-21:0/12:0/i-14:0) (SMP0111288); De Novo Triacylglycerol Biosynthesis TG(i-21:0/12:0/i-15:0) (SMP0111289); De Novo Triacylglycerol Biosynthesis TG(i-21:0/12:0/i-16:0) (SMP0111290); De Novo Triacylglycerol Biosynthesis TG(i-21:0/12:0/i-17:0) (SMP0111291); De Novo Triacylglycerol Biosynthesis TG(i-21:0/12:0/i-18:0) (SMP0111292); De Novo Triacylglycerol Biosynthesis TG(i-21:0/12:0/i-22:0) (SMP0111293); De Novo Triacylglycerol Biosynthesis TG(i-21:0/12:0/i-24:0) (SMP0111294); De Novo Triacylglycerol Biosynthesis TG(i-21:0/13:0/13:0) (SMP0111295); De Novo Triacylglycerol Biosynthesis TG(i-21:0/13:0/14:0) (SMP0111296); De Novo Triacylglycerol Biosynthesis TG(i-21:0/13:0/15:0) (SMP0111297); De Novo Triacylglycerol Biosynthesis TG(i-21:0/13:0/16:0) (SMP0111298); De Novo Triacylglycerol Biosynthesis TG(i-21:0/13:0/17:0) (SMP0111299); De Novo Triacylglycerol Biosynthesis TG(i-21:0/13:0/18:0) (SMP0111300); De Novo Triacylglycerol Biosynthesis TG(i-21:0/13:0/a-13:0) (SMP0111301); De Novo Triacylglycerol Biosynthesis TG(i-21:0/13:0/a-15:0) (SMP0111302); De Novo Triacylglycerol Biosynthesis TG(i-21:0/13:0/a-17:0) (SMP0111303); De Novo Triacylglycerol Biosynthesis TG(i-21:0/13:0/i-12:0) (SMP0111304); De Novo Triacylglycerol Biosynthesis TG(i-21:0/13:0/i-13:0) (SMP0111305); De Novo Triacylglycerol Biosynthesis TG(i-21:0/13:0/i-14:0) (SMP0111306); De Novo Triacylglycerol Biosynthesis TG(i-21:0/13:0/i-15:0) (SMP0111307); De Novo Triacylglycerol Biosynthesis TG(i-21:0/13:0/i-16:0) (SMP0111308); De Novo Triacylglycerol Biosynthesis TG(i-21:0/13:0/i-17:0) (SMP0111309); De Novo Triacylglycerol Biosynthesis TG(i-21:0/13:0/i-18:0) (SMP0111310); De Novo Triacylglycerol Biosynthesis TG(i-21:0/13:0/i-22:0) (SMP0111311); De Novo Triacylglycerol Biosynthesis TG(i-21:0/13:0/i-24:0) (SMP0111312); De Novo Triacylglycerol Biosynthesis TG(i-21:0/14:0/14:0) (SMP0111313); De Novo Triacylglycerol Biosynthesis TG(i-21:0/14:0/15:0) (SMP0111314); De Novo Triacylglycerol Biosynthesis TG(i-21:0/14:0/16:0) (SMP0111315); De Novo Triacylglycerol Biosynthesis TG(i-21:0/14:0/17:0) (SMP0111316); De Novo Triacylglycerol Biosynthesis TG(i-21:0/14:0/18:0) (SMP0111317); De Novo Triacylglycerol Biosynthesis TG(i-21:0/14:0/a-13:0) (SMP0111318); De Novo Triacylglycerol Biosynthesis TG(i-21:0/14:0/a-15:0) (SMP0111319); De Novo Triacylglycerol Biosynthesis TG(i-21:0/14:0/a-17:0) (SMP0111320); De Novo Triacylglycerol Biosynthesis TG(i-21:0/14:0/i-12:0) (SMP0111321); De Novo Triacylglycerol Biosynthesis TG(i-21:0/14:0/i-13:0) (SMP0111322); De Novo Triacylglycerol Biosynthesis TG(i-21:0/14:0/i-14:0) (SMP0111323); De Novo Triacylglycerol Biosynthesis TG(i-21:0/14:0/i-15:0) (SMP0111324); De Novo Triacylglycerol Biosynthesis TG(i-21:0/14:0/i-16:0) (SMP0111325); De Novo Triacylglycerol Biosynthesis TG(i-21:0/14:0/i-17:0) (SMP0111326); De Novo Triacylglycerol Biosynthesis TG(i-21:0/14:0/i-18:0) (SMP0111327); De Novo Triacylglycerol Biosynthesis TG(i-21:0/14:0/i-22:0) (SMP0111328); De Novo Triacylglycerol Biosynthesis TG(i-21:0/14:0/i-24:0) (SMP0111329); De Novo Triacylglycerol Biosynthesis TG(i-21:0/15:0/15:0) (SMP0111330); De Novo Triacylglycerol Biosynthesis TG(i-21:0/15:0/16:0) (SMP0111331); De Novo Triacylglycerol Biosynthesis TG(i-21:0/15:0/17:0) (SMP0111332); De Novo Triacylglycerol Biosynthesis TG(i-21:0/15:0/18:0) (SMP0111333); De Novo Triacylglycerol Biosynthesis TG(i-21:0/15:0/a-13:0) (SMP0111334); De Novo Triacylglycerol Biosynthesis TG(i-21:0/15:0/a-15:0) (SMP0111335); De Novo Triacylglycerol Biosynthesis TG(i-21:0/15:0/a-17:0) (SMP0111336); De Novo Triacylglycerol Biosynthesis TG(i-21:0/15:0/i-12:0) (SMP0111337); De Novo Triacylglycerol Biosynthesis TG(i-21:0/15:0/i-13:0) (SMP0111338); De Novo Triacylglycerol Biosynthesis TG(i-21:0/15:0/i-14:0) (SMP0111339); De Novo Triacylglycerol Biosynthesis TG(i-21:0/15:0/i-15:0) (SMP0111340); De Novo Triacylglycerol Biosynthesis TG(i-21:0/15:0/i-16:0) (SMP0111341); De Novo Triacylglycerol Biosynthesis TG(i-21:0/15:0/i-17:0) (SMP0111342); De Novo Triacylglycerol Biosynthesis TG(i-21:0/15:0/i-18:0) (SMP0111343); De Novo Triacylglycerol Biosynthesis TG(i-21:0/15:0/i-22:0) (SMP0111344); De Novo Triacylglycerol Biosynthesis TG(i-21:0/15:0/i-24:0) (SMP0111345); De Novo Triacylglycerol Biosynthesis TG(i-21:0/16:0/16:0) (SMP0111346); De Novo Triacylglycerol Biosynthesis TG(i-21:0/16:0/17:0) (SMP0111347); De Novo Triacylglycerol Biosynthesis TG(i-21:0/16:0/18:0) (SMP0111348); De Novo Triacylglycerol Biosynthesis TG(i-21:0/16:0/a-13:0) (SMP0111349); De Novo Triacylglycerol Biosynthesis TG(i-21:0/16:0/a-15:0) (SMP0111350); De Novo Triacylglycerol Biosynthesis TG(i-21:0/16:0/a-17:0) (SMP0111351); De Novo Triacylglycerol Biosynthesis TG(i-21:0/16:0/i-12:0) (SMP0111352); De Novo Triacylglycerol Biosynthesis TG(i-21:0/16:0/i-13:0) (SMP0111353); De Novo Triacylglycerol Biosynthesis TG(i-21:0/16:0/i-14:0) (SMP0111354); De Novo Triacylglycerol Biosynthesis TG(i-21:0/16:0/i-15:0) (SMP0111355); De Novo Triacylglycerol Biosynthesis TG(i-21:0/16:0/i-16:0) (SMP0111356); De Novo Triacylglycerol Biosynthesis TG(i-21:0/16:0/i-17:0) (SMP0111357); De Novo Triacylglycerol Biosynthesis TG(i-21:0/16:0/i-18:0) (SMP0111358); De Novo Triacylglycerol Biosynthesis TG(i-21:0/16:0/i-22:0) (SMP0111359); De Novo Triacylglycerol Biosynthesis TG(i-21:0/16:0/i-24:0) (SMP0111360); De Novo Triacylglycerol Biosynthesis TG(i-21:0/17:0/17:0) (SMP0111361); De Novo Triacylglycerol Biosynthesis TG(i-21:0/17:0/18:0) (SMP0111362); De Novo Triacylglycerol Biosynthesis TG(i-21:0/17:0/a-13:0) (SMP0111363); De Novo Triacylglycerol Biosynthesis TG(i-21:0/17:0/a-15:0) (SMP0111364); De Novo Triacylglycerol Biosynthesis TG(i-21:0/17:0/a-17:0) (SMP0111365); De Novo Triacylglycerol Biosynthesis TG(i-21:0/17:0/i-12:0) (SMP0111366); De Novo Triacylglycerol Biosynthesis TG(i-21:0/17:0/i-13:0) (SMP0111367); De Novo Triacylglycerol Biosynthesis TG(i-21:0/17:0/i-14:0) (SMP0111368); De Novo Triacylglycerol Biosynthesis TG(i-21:0/17:0/i-15:0) (SMP0111369); De Novo Triacylglycerol Biosynthesis TG(i-21:0/17:0/i-16:0) (SMP0111370); De Novo Triacylglycerol Biosynthesis TG(i-21:0/17:0/i-17:0) (SMP0111371); De Novo Triacylglycerol Biosynthesis TG(i-21:0/17:0/i-18:0) (SMP0111372); De Novo Triacylglycerol Biosynthesis TG(i-21:0/17:0/i-22:0) (SMP0111373); De Novo Triacylglycerol Biosynthesis TG(i-21:0/17:0/i-24:0) (SMP0111374); De Novo Triacylglycerol Biosynthesis TG(i-21:0/18:0/18:0) (SMP0111375); De Novo Triacylglycerol Biosynthesis TG(i-21:0/18:0/a-13:0) (SMP0111376); De Novo Triacylglycerol Biosynthesis TG(i-21:0/18:0/a-15:0) (SMP0111377); De Novo Triacylglycerol Biosynthesis TG(i-21:0/18:0/a-17:0) (SMP0111378); De Novo Triacylglycerol Biosynthesis TG(i-21:0/18:0/i-12:0) (SMP0111379); De Novo Triacylglycerol Biosynthesis TG(i-21:0/18:0/i-13:0) (SMP0111380); De Novo Triacylglycerol Biosynthesis TG(i-21:0/18:0/i-14:0) (SMP0111381); De Novo Triacylglycerol Biosynthesis TG(i-21:0/18:0/i-15:0) (SMP0111382); De Novo Triacylglycerol Biosynthesis TG(i-21:0/18:0/i-16:0) (SMP0111383); De Novo Triacylglycerol Biosynthesis TG(i-21:0/18:0/i-17:0) (SMP0111384); De Novo Triacylglycerol Biosynthesis TG(i-21:0/18:0/i-18:0) (SMP0111385); De Novo Triacylglycerol Biosynthesis TG(i-21:0/18:0/i-22:0) (SMP0111386); De Novo Triacylglycerol Biosynthesis TG(i-21:0/18:0/i-24:0) (SMP0111387); De Novo Triacylglycerol Biosynthesis TG(i-21:0/a-13:0/a-13:0) (SMP0111388); De Novo Triacylglycerol Biosynthesis TG(i-21:0/a-13:0/a-15:0) (SMP0111389); De Novo Triacylglycerol Biosynthesis TG(i-21:0/a-13:0/a-17:0) (SMP0111390); De Novo Triacylglycerol Biosynthesis TG(i-21:0/a-13:0/i-12:0) (SMP0111391); De Novo Triacylglycerol Biosynthesis TG(i-21:0/a-13:0/i-13:0) (SMP0111392); De Novo Triacylglycerol Biosynthesis TG(i-21:0/a-13:0/i-14:0) (SMP0111393); De Novo Triacylglycerol Biosynthesis TG(i-21:0/a-13:0/i-15:0) (SMP0111394); De Novo Triacylglycerol Biosynthesis TG(i-21:0/a-13:0/i-16:0) (SMP0111395); De Novo Triacylglycerol Biosynthesis TG(i-21:0/a-13:0/i-17:0) (SMP0111396); De Novo Triacylglycerol Biosynthesis TG(i-21:0/a-13:0/i-18:0) (SMP0111397); De Novo Triacylglycerol Biosynthesis TG(i-21:0/a-13:0/i-22:0) (SMP0111398); De Novo Triacylglycerol Biosynthesis TG(i-21:0/a-13:0/i-24:0) (SMP0111399); De Novo Triacylglycerol Biosynthesis TG(i-21:0/a-15:0/a-15:0) (SMP0111400); De Novo Triacylglycerol Biosynthesis TG(i-21:0/a-15:0/a-17:0) (SMP0111401); De Novo Triacylglycerol Biosynthesis TG(i-21:0/a-15:0/i-12:0) (SMP0111402); De Novo Triacylglycerol Biosynthesis TG(i-21:0/a-15:0/i-13:0) (SMP0111403); De Novo Triacylglycerol Biosynthesis TG(i-21:0/a-15:0/i-14:0) (SMP0111404); De Novo Triacylglycerol Biosynthesis TG(i-21:0/a-15:0/i-15:0) (SMP0111405); De Novo Triacylglycerol Biosynthesis TG(i-21:0/a-15:0/i-16:0) (SMP0111406); De Novo Triacylglycerol Biosynthesis TG(i-21:0/a-15:0/i-17:0) (SMP0111407); De Novo Triacylglycerol Biosynthesis TG(i-21:0/a-15:0/i-18:0) (SMP0111408); De Novo Triacylglycerol Biosynthesis TG(i-21:0/a-15:0/i-22:0) (SMP0111409); De Novo Triacylglycerol Biosynthesis TG(i-21:0/a-15:0/i-24:0) (SMP0111410); De Novo Triacylglycerol Biosynthesis TG(i-21:0/a-17:0/a-17:0) (SMP0111411); De Novo Triacylglycerol Biosynthesis TG(i-21:0/a-17:0/i-12:0) (SMP0111412); De Novo Triacylglycerol Biosynthesis TG(i-21:0/a-17:0/i-13:0) (SMP0111413); De Novo Triacylglycerol Biosynthesis TG(i-21:0/a-17:0/i-14:0) (SMP0111414); De Novo Triacylglycerol Biosynthesis TG(i-21:0/a-17:0/i-15:0) (SMP0111415); De Novo Triacylglycerol Biosynthesis TG(i-21:0/a-17:0/i-16:0) (SMP0111416); De Novo Triacylglycerol Biosynthesis TG(i-21:0/a-17:0/i-17:0) (SMP0111417); De Novo Triacylglycerol Biosynthesis TG(i-21:0/a-17:0/i-18:0) (SMP0111418); De Novo Triacylglycerol Biosynthesis TG(i-21:0/a-17:0/i-22:0) (SMP0111419); De Novo Triacylglycerol Biosynthesis TG(i-21:0/a-17:0/i-24:0) (SMP0111420); De Novo Triacylglycerol Biosynthesis TG(i-21:0/i-12:0/i-12:0) (SMP0111421); De Novo Triacylglycerol Biosynthesis TG(i-21:0/i-12:0/i-13:0) (SMP0111422); De Novo Triacylglycerol Biosynthesis TG(i-21:0/i-12:0/i-14:0) (SMP0111423); De Novo Triacylglycerol Biosynthesis TG(i-21:0/i-12:0/i-15:0) (SMP0111424); De Novo Triacylglycerol Biosynthesis TG(i-21:0/i-12:0/i-16:0) (SMP0111425); De Novo Triacylglycerol Biosynthesis TG(i-21:0/i-12:0/i-17:0) (SMP0111426); De Novo Triacylglycerol Biosynthesis TG(i-21:0/i-12:0/i-18:0) (SMP0111427); De Novo Triacylglycerol Biosynthesis TG(i-21:0/i-12:0/i-22:0) (SMP0111428); De Novo Triacylglycerol Biosynthesis TG(i-21:0/i-12:0/i-24:0) (SMP0111429); De Novo Triacylglycerol Biosynthesis TG(i-21:0/i-13:0/i-13:0) (SMP0111430); De Novo Triacylglycerol Biosynthesis TG(i-21:0/i-13:0/i-14:0) (SMP0111431); De Novo Triacylglycerol Biosynthesis TG(i-21:0/i-13:0/i-15:0) (SMP0111432); De Novo Triacylglycerol Biosynthesis TG(i-21:0/i-13:0/i-16:0) (SMP0111433); De Novo Triacylglycerol Biosynthesis TG(i-21:0/i-13:0/i-17:0) (SMP0111434); De Novo Triacylglycerol Biosynthesis TG(i-21:0/i-13:0/i-18:0) (SMP0111435); De Novo Triacylglycerol Biosynthesis TG(i-21:0/i-13:0/i-22:0) (SMP0111436); De Novo Triacylglycerol Biosynthesis TG(i-21:0/i-13:0/i-24:0) (SMP0111437); De Novo Triacylglycerol Biosynthesis TG(i-21:0/i-14:0/i-14:0) (SMP0111438); De Novo Triacylglycerol Biosynthesis TG(i-21:0/i-14:0/i-15:0) (SMP0111439); De Novo Triacylglycerol Biosynthesis TG(i-21:0/i-14:0/i-16:0) (SMP0111440); De Novo Triacylglycerol Biosynthesis TG(i-21:0/i-14:0/i-17:0) (SMP0111441); De Novo Triacylglycerol Biosynthesis TG(i-21:0/i-14:0/i-18:0) (SMP0111442); De Novo Triacylglycerol Biosynthesis TG(i-21:0/i-14:0/i-22:0) (SMP0111443); De Novo Triacylglycerol Biosynthesis TG(i-21:0/i-14:0/i-24:0) (SMP0111444); De Novo Triacylglycerol Biosynthesis TG(i-21:0/i-15:0/i-15:0) (SMP0111445); De Novo Triacylglycerol Biosynthesis TG(i-21:0/i-15:0/i-16:0) (SMP0111446); De Novo Triacylglycerol Biosynthesis TG(i-21:0/i-15:0/i-17:0) (SMP0111447); De Novo Triacylglycerol Biosynthesis TG(i-21:0/i-15:0/i-18:0) (SMP0111448); De Novo Triacylglycerol Biosynthesis TG(i-21:0/i-15:0/i-22:0) (SMP0111449); De Novo Triacylglycerol Biosynthesis TG(i-21:0/i-15:0/i-24:0) (SMP0111450); De Novo Triacylglycerol Biosynthesis TG(i-21:0/i-16:0/i-16:0) (SMP0111451); De Novo Triacylglycerol Biosynthesis TG(i-21:0/i-16:0/i-17:0) (SMP0111452); De Novo Triacylglycerol Biosynthesis TG(i-21:0/i-16:0/i-18:0) (SMP0111453); De Novo Triacylglycerol Biosynthesis TG(i-21:0/i-16:0/i-22:0) (SMP0111454); De Novo Triacylglycerol Biosynthesis TG(i-21:0/i-16:0/i-24:0) (SMP0111455); De Novo Triacylglycerol Biosynthesis TG(i-21:0/i-17:0/i-17:0) (SMP0111456); De Novo Triacylglycerol Biosynthesis TG(i-21:0/i-17:0/i-18:0) (SMP0111457); De Novo Triacylglycerol Biosynthesis TG(i-21:0/i-17:0/i-22:0) (SMP0111458); De Novo Triacylglycerol Biosynthesis TG(i-21:0/i-17:0/i-24:0) (SMP0111459); De Novo Triacylglycerol Biosynthesis TG(i-21:0/i-18:0/i-18:0) (SMP0111460); De Novo Triacylglycerol Biosynthesis TG(i-21:0/i-18:0/i-22:0) (SMP0111461); De Novo Triacylglycerol Biosynthesis TG(i-21:0/i-18:0/i-24:0) (SMP0111462); De Novo Triacylglycerol Biosynthesis TG(i-21:0/i-21:0/12:0) (SMP0111463); De Novo Triacylglycerol Biosynthesis TG(i-21:0/i-21:0/13:0) (SMP0111464); De Novo Triacylglycerol Biosynthesis TG(i-21:0/i-21:0/14:0) (SMP0111465); De Novo Triacylglycerol Biosynthesis TG(i-21:0/i-21:0/15:0) (SMP0111466); De Novo Triacylglycerol Biosynthesis TG(i-21:0/i-21:0/16:0) (SMP0111467); De Novo Triacylglycerol Biosynthesis TG(i-21:0/i-21:0/17:0) (SMP0111468); De Novo Triacylglycerol Biosynthesis TG(i-21:0/i-21:0/18:0) (SMP0111469); De Novo Triacylglycerol Biosynthesis TG(i-21:0/i-21:0/a-13:0) (SMP0111470); De Novo Triacylglycerol Biosynthesis TG(i-21:0/i-21:0/a-15:0) (SMP0111471); De Novo Triacylglycerol Biosynthesis TG(i-21:0/i-21:0/a-17:0) (SMP0111472); De Novo Triacylglycerol Biosynthesis TG(i-21:0/i-21:0/i-12:0) (SMP0111473); De Novo Triacylglycerol Biosynthesis TG(i-21:0/i-21:0/i-13:0) (SMP0111474); De Novo Triacylglycerol Biosynthesis TG(i-21:0/i-21:0/i-14:0) (SMP0111475); De Novo Triacylglycerol Biosynthesis TG(i-21:0/i-21:0/i-15:0) (SMP0111476); De Novo Triacylglycerol Biosynthesis TG(i-21:0/i-21:0/i-16:0) (SMP0111477); De Novo Triacylglycerol Biosynthesis TG(i-21:0/i-21:0/i-17:0) (SMP0111478); De Novo Triacylglycerol Biosynthesis TG(i-21:0/i-21:0/i-18:0) (SMP0111479); De Novo Triacylglycerol Biosynthesis TG(i-21:0/i-21:0/i-21:0) (SMP0111480); De Novo Triacylglycerol Biosynthesis TG(i-21:0/i-21:0/i-22:0) (SMP0111481); De Novo Triacylglycerol Biosynthesis TG(i-21:0/i-21:0/i-24:0) (SMP0111482); De Novo Triacylglycerol Biosynthesis TG(i-21:0/i-22:0/i-22:0) (SMP0111483); De Novo Triacylglycerol Biosynthesis TG(i-21:0/i-22:0/i-24:0) (SMP0111484); De Novo Triacylglycerol Biosynthesis TG(i-21:0/i-24:0/i-24:0) (SMP0111485); De Novo Triacylglycerol Biosynthesis TG(i-22:0/12:0/12:0) (SMP0111486); De Novo Triacylglycerol Biosynthesis TG(i-22:0/12:0/13:0) (SMP0111487); De Novo Triacylglycerol Biosynthesis TG(i-22:0/12:0/14:0) (SMP0111488); De Novo Triacylglycerol Biosynthesis TG(i-22:0/12:0/15:0) (SMP0111489); De Novo Triacylglycerol Biosynthesis TG(i-22:0/12:0/16:0) (SMP0111490); De Novo Triacylglycerol Biosynthesis TG(i-22:0/12:0/17:0) (SMP0111491); De Novo Triacylglycerol Biosynthesis TG(i-22:0/12:0/18:0) (SMP0111492); De Novo Triacylglycerol Biosynthesis TG(i-22:0/12:0/a-13:0) (SMP0111493); De Novo Triacylglycerol Biosynthesis TG(i-22:0/12:0/a-15:0) (SMP0111494); De Novo Triacylglycerol Biosynthesis TG(i-22:0/12:0/a-17:0) (SMP0111495); De Novo Triacylglycerol Biosynthesis TG(i-22:0/12:0/i-12:0) (SMP0111496); De Novo Triacylglycerol Biosynthesis TG(i-22:0/12:0/i-13:0) (SMP0111497); De Novo Triacylglycerol Biosynthesis TG(i-22:0/12:0/i-14:0) (SMP0111498); De Novo Triacylglycerol Biosynthesis TG(i-22:0/12:0/i-15:0) (SMP0111499); De Novo Triacylglycerol Biosynthesis TG(i-22:0/12:0/i-16:0) (SMP0111500); De Novo Triacylglycerol Biosynthesis TG(i-22:0/12:0/i-17:0) (SMP0111501); De Novo Triacylglycerol Biosynthesis TG(i-22:0/12:0/i-18:0) (SMP0111502); De Novo Triacylglycerol Biosynthesis TG(i-22:0/12:0/i-24:0) (SMP0111503); De Novo Triacylglycerol Biosynthesis TG(i-22:0/13:0/13:0) (SMP0111504); De Novo Triacylglycerol Biosynthesis TG(i-22:0/13:0/14:0) (SMP0111505); De Novo Triacylglycerol Biosynthesis TG(i-22:0/13:0/15:0) (SMP0111506); De Novo Triacylglycerol Biosynthesis TG(i-22:0/13:0/16:0) (SMP0111507); De Novo Triacylglycerol Biosynthesis TG(i-22:0/13:0/17:0) (SMP0111508); De Novo Triacylglycerol Biosynthesis TG(i-22:0/13:0/18:0) (SMP0111509); De Novo Triacylglycerol Biosynthesis TG(i-22:0/13:0/a-13:0) (SMP0111510); De Novo Triacylglycerol Biosynthesis TG(i-22:0/13:0/a-15:0) (SMP0111511); De Novo Triacylglycerol Biosynthesis TG(i-22:0/13:0/a-17:0) (SMP0111512); De Novo Triacylglycerol Biosynthesis TG(i-22:0/13:0/i-12:0) (SMP0111513); De Novo Triacylglycerol Biosynthesis TG(i-22:0/13:0/i-13:0) (SMP0111514); De Novo Triacylglycerol Biosynthesis TG(i-22:0/13:0/i-14:0) (SMP0111515); De Novo Triacylglycerol Biosynthesis TG(i-22:0/13:0/i-15:0) (SMP0111516); De Novo Triacylglycerol Biosynthesis TG(i-22:0/13:0/i-16:0) (SMP0111517)